# The ATP-binding Cassette (ABC) Superfamily (TC 3.A.1)

Transporter Classification Database family. Class 3: Primary Active Transporters; subclass 3.A: P-P-bond-hydrolysis-driven transporters. Superfamily: AAA-ATPase Superfamily.

The ABC superfamily contains both uptake and efflux transport systems, and the members of these two porter groups generally cluster loosely together with just a few exceptions (Saurin et al., 1999). ATP hydrolysis without protein phosphorylation energizes transport. There are dozens of families within the ABC superfamily, and family generally correlates with substrate specificity. However there are exceptions. The high resolution X-ray structures of several ABC transporters, both uptake and efflux systems, have been determined, and specific details of the transport mechanisms have been proposed (Davidson and Maloney, 2007; Lee et al., 2007). Several multidrug resistance (MDR) transporters catalyze lipid, lipopolysaccharide, and/or lipoprotein export. This can occur by a 'flip-flop' mechanism or a 'projection' mechanism (Nagao et al., 2010).

The porters of the ABC superfamily consist of two integral membrane domains/proteins and two cytoplasmic domains/proteins. The uptake systems (but not the efflux systems) additionally possess extracytoplasmic solute-binding receptors (one or more per system) which in Gram-negative bacteria is found in the periplasm, and in Gram-positive bacteria is present either as a lipoprotein, tethered to the external surface of the cytoplasmic membrane, or as a cell surface-associated protein, bound to the external membrane surface via electrostatic interactions. For those systems with two or more extracytoplasmic solute binding receptors, the receptors may interact in a cooperative fashion (Biemans-Oldehinkel and Poolman, 2003). These binding proteins fall into six phylogenetic clusters (Berntsson et al., 2010). Both the integral membrane channel constituent(s) and the cytoplasmic ATP-hydrolyzing constituent(s) may be present as homodimers or heterodimers. Two families of ABC transporters have members in which one or two receptors are fused to either the N- or C-terminus of the translocating membrane protein. This suggests that two or even four substrate-binding sites may function in the complex. Possibly multiple receptors in proximity to the translocator enhances the transport rate. Multiple receptors may also broaden the substrate specificity of the system (van der Heide and Poolman, 2002). These systems with covalent receptor domains linked to the transmembrane translocators are found in the PAAT family (TC #3.A.1.3) and the QAT family (TC #3.A.1.12) (van der Heide and Poolman, 2002).

The homodimeric LmrA drug efflux pump (TC #3.A.1.117.1) of Lactococcus lactis appears to function by an alternating site (half of sites) type mechanism. In many of these porters, the various domains are fused in a variety of combinations. Uptake porters generally have their constituents as distinct polypeptide chains, while efflux systems usually have them fused. ABC-type uptake systems have not been identified in eukaryotes, but ABC-type efflux systems abound in both prokaryotes and eukaryotes. The eukaryotic efflux systems often have the four domains (two cytoplasmic domains and two integral membrane domains) fused into either one or two polypeptide chains. The integral membrane porter domains each usually possesses 5 (uptake) or 6 (efflux) transmembrane spanners, but exceptions exist. For example, the MntB protein (TC #3.A.1.15.1) exhibits 9 established TMSs. The 3-dimensional structure of the E. coli MsbA protein (TC #3.A.1.106.1) has been solved to a resolution of 3.7 Å (Ward et al., 2007), that of the Staphylococcus aureus Sav1866 protein (TC #3.A.1.106.2) has been solved to a resolution of 3.0 Å (Dawson and Locher, 2006), that of the Archaeoglobus fulgidus ModABC complex has been solved at 3.1 Å resolution (Hollenstein et al., 2007), that of the E. coli BtuCDF Vitamin B12 transporter was solved at 2.6 Å resolution (Hvorup et al., 2007), and the maltose transporter has been solved at 2.8 Å resolution (Oldham et al., 2007). These structures are very different, but the two transmembrane domains form a single barrel 5-6 nm in diameter and about 5 nm deep with an entral pore open either to the external or internal surface spanning much of the membrane (Rosenberg et al., 2003). A model has been proposed allowing the channel to open up to the lipid bilayer. A half of sites model in which the two nucleotide binding domains interact in a fashion controlled by substrate binding has also been proposed (Hou et al., 2003; Loo et al., 2003).

Hollenstein et al. (2007) presented the 3.1 Å crystal structure of a putative molybdate transporter (ModB2C2) from Archaeoglobus fulgidus in complex with its binding protein (ModA). Twelve transmembrane helices of the ModB subunits provide an inward-facing conformation, with a closed gate near the external membrane boundary. The ATP-hydrolyzing ModC subunits reveal a nucleotide-free, open conformation, whereas the attached binding protein aligns the substrate-binding cleft with the entrance to the presumed translocation pathway. Structural comparison of ModB2C2A with Sav1866 suggests a common alternating access and release mechanism, with binding of ATP promoting an outward-facing conformation and dissociation of the hydrolysis products promoting an inward-facing conformation.

Smriti et al., 2009 mapped residues proximal to the daunorubicin (DNR)-binding site in MsbA (TC#3.A.1.106.1) using site-specific, ATP-dependent quenching of DNR intrinsic fluorescence by spin labels. In the nucleotide-free MsbA intermediate, DNR-binding residues cluster at the cytoplasmic end of helices 3 and 6 at a site accessible from the membrane/water interface and extending into an aqueous chamber formed at the interface between the two transmembrane domains. Binding of a nonhydrolyzable ATP analog inverts the transporter to an outward-facing conformation. DNR may thus enter near an elbow helix parallel to the water/membrane interface, partitioning into the open chamber, and then translocating toward the periplasm upon ATP binding.

The turnover rates of some transporters are inhibited by their substrates in a process termed trans-inhibition. Gerber et al. (2008) presented the crystal structure of a molybdate/tungstate ABC transporter (ModBC) from Methanosarcina acetivorans in a trans-inhibited state. The regulatory domains of the nucleotide-binding subunits proved to be in close contact, providing two oxyanion binding pockets at the shared interface. By specifically binding to these pockets, molybdate or tungstate prevent adenosine triphosphatase activity and lock the transporter in an inward-facing conformation, with the catalytic motifs of the nucleotide-binding domains separated. This allosteric effect prevents the transporter from switching between the inward-facing and the outward-facing states, thus interfering with the alternating access and release mechanism.

The cystic fibrosis transmembrane conductance regulator (CFTR; 3.A.1.202.1) is an ATP-dependent chloride channel. Jordan et al., 2008 compared CFTR protein sequences to those of ABCC4 proteins (the closest mammalian paralogs) to identify the evolutionary transition from transporter to channel activity. R352 in the sixth transmembrane helix interacts with D993 in TM9 to stabilize the open-channel state; D993 is absolutely conserved between CFTRs and ABCC4s. Thus CFTR channel activity evolved, at least in part, by converting the conformational changes associated with binding and hydrolysis of ATP, as are found in true ABC transporters, into an open permeation pathway by means of intraprotein interactions that stabilize the open state.

The LolCDE complex of Escherichia coli (TC# 3.A.1.125.1) initiates the lipoprotein sorting to the outer membrane by catalysing their release from the inner membrane. LolC and/or LolE, membrane subunits, recognize lipoproteins anchored to the outer surface of the inner membrane, while LolD hydrolyses ATP on its inner surface. The ligand-bound LolCDE has been purified from the inner membrane in the absence of ATP (Ito et al., 2006). Liganded LolCDE represents an intermediate of the release reaction and exhibits higher affinity for ATP than the unliganded form. ATP binding to LolD weakens the interaction between LolCDE and lipoproteins and causes their dissociation in a detergent solution, while lipoprotein release from membranes requires ATP hydrolysis. A single molecule of lipoprotein is found to bind per molecule of the LolCDE complex.

The three structurally dissimilar constituents of the ABC uptake porters have generally arisen from a common ancestral porter system with minimal shuffling of constituents between/domain constituents is almost always the same. However the rates of sequence divergences differ drastically with the extracytoplasmic solute-binding receptors diverging most rapidly, the integral-membrane, channel-forming constituents diverging at an intermediate rate, and the cytoplasmic ATP-hydrolyzing constituents diverging most slowly. Thus, all ATP-hydrolyzing constituents are demonstrably homologous, but this is not true for the integral membrane constituents or the receptors. Nevertheless, clustering patterns are generally the same for all three types of proteins, and 3-dimensional structural data suggest that, in spite of their extensive sequence divergence, the extracytoplasmic solute-binding receptors are homologous to each other.

Unlike most of the known ABC transporters, ABCC1 (TC #3.A.1.208.8) has an additional membrane-spanning domain (MSD) at its amino terminus with a domain arrangement of MSD0-MSD1-NBD1-MSD2-NBD2. The additional MSD0 domain consists of five putative transmembrane segments with a predicted extracellular amino terminus. It has a U-shaped folding with the bottom of the U-structure facing cytoplasm and both ends in extracellular space. This U-shaped amino terminus probably functions as a gate to regulate the drug transport activity of human ABCC1 (Chen et al., 2006).

Polar lipid trafficking is essential in eukaryotic cells as membranes of lipid assembly are often distinct from final destination membranes. A striking example is the biogenesis of the photosynthetic membranes (thylakoids) in plastids of plants. Lipid biosynthetic enzymes at the endoplasmic reticulum and the inner and outer plastid envelope membranes are involved. This compartmentalization requires extensive lipid trafficking. Mutants of Arabidopsis disrupt the incorporation of endoplasmic reticulum-derived lipid precursors into thylakoid lipids. Two proteins affected in two of these mutants, trigalactosyldiacylglycerol 1 (TGD1) and TGD2, encode the permease and substrate binding component, respectively, of a proposed lipid translocator at the inner chloroplast envelope membrane. A third protein, TGD3, a small ABC-type ATPase, energizer transport. As in the tgd1 and tgd2 mutants, triacylglycerols and trigalactolipids accumulate in a tgd3 mutant. The TGD3 protein shows basal ATPase activity and is localized inside the chloroplast beyond the inner chloroplast envelope membrane. Proteins orthologous to TGD1, -2, and -3 are predicted to be present in Gram-negative bacteria, and the respective genes are organized in operons suggesting a common biochemical role for the gene products. The Tgd1,2,3 system (TC#3.A.1.27.2) probably transfers ER-derived lipids to the thylakoid membrane (Lu et al., 2007). It is one of the few known eukaryotic uptake systems.

Some transporters have a conserved transmembrane protein and two nucleotide binding proteins similar to those of ABC transporters. However, unlike typical ABC transporters (E.I. Sun & M.H. Saier, unpublished results), they use small integral membrane proteins that are postulated to capture specific substrates. Our studies have shown that both of these integral membrane protein constituents of these systems are distantly related but homologous, and in this respect they resemble typical ABC porters. We postulate that these two transmembrane proteins comprise the pathway for transmembrane transport.

Rodionov et al., 2009 identified 21 families of these substrate capture proteins, each with a different specificity predicted by genome context analyses. Roughly half of the substrate capture proteins (335 cases) examined by Rodionov et al., 2009 have a dedicated energizing module, but in 459 cases distributed among almost 100 gram-positive bacteria, different and unrelated substrate capture proteins share the same energy-coupling module. The shared use of energy-coupling modules was experimentally confirmed for folate, thiamine, and riboflavin transporters. Rodionov et al., 2009 proposed the name energy-coupling factor transporters for the new class of putative ABC membrane transporters. These membrane proteins are homologues to ABC-2 exporters. When evidence is minimal for association with an ABC-type ATP-hydrolyzing subunit, these porters are placed in category 2.A (secondary carriers; e.g., 2.A.88).

The uptake porters of the ABC superfamily and of the vitamin/small molecule transporters described by Rodionov et al., 2009 are homologous to the porters in the VUT family (2.A.88). In fact, our studies indicated that all uptake porters of the ABC superfamily are of the ABC2 type. When evidence suggests that homologous membrane transport proteins of the ABC2 type couple transport to ATP hydrolysis using a homologue of the ABC-type ATPases, we list these proteins in the ABC superfamily. If there is no such evidence, (e.g., experimental evidence and the occurrence of the gene for the membrane transporter protein is in an operon that lacks the ATPase and auxillary subunit) then the porter is placed into family 2.A.88.

Dassa and Bouige (2001) have devised a phylogenetic/functional classification system for ABC transporters that overlaps the TC system. In their system, several of the TC families are included in single families. These reveal the closer phylogenetic relationship of TC families as follows:

Table 1 D&B Family TC Families Uptake MOI SulT, + PhoT + MolT + FeT + POPT + ThiT OTCN QAT + NitT + TauT ISVH VB12 + FeCT Export DPL Lipid E + Glucan E + Prot1E + Prot2E + Pep1E + Pep2E + Pep3E + DrugE2 + DrugE3 + MDR + CFTR + Ste + TAP + HMT + MPE OAD CT1 + CT2 EPD EPP + PDR DRA DrugE1 + CPR DRI NatE CLS CPSE + LPSE + TAE

Dassa and Bouige (2001) also provide the protein and domain organization of each of the various family-type proteins (see Table 1).

The generalized transport reaction for ABC-type uptake systems is:

Solute (out) + ATP → Solute (in) + ADP + Pi.

The generalized transport reaction for ABC-type efflux systems is:

Substrate (in) + ATP → Substrate (out) + ADP + Pi.